MNXR100036: Ganglioside O-acetylation

Reaction: acetyl-CoA (MNXM1104266) + GD3 (homo sapiens) (MNXM6274) = 9-O-Acetylated GD3 (homo sapiens) (MNXM6987) + CoA (MNXM727276)
Not balanced or not checked.

The same reaction in each source database:
- BiGG GAO1 (Ganglioside O-acetylation): Coenzyme A + 9-O-Acetylated GD3 (homo sapiens) = Acetyl-CoA + GD3 (homo sapiens)
- BiGG GAO1g (Ganglioside O-acetylation): Coenzyme A + 9-O-Acetylated GD3 (homo sapiens) = Acetyl-CoA + GD3 (homo sapiens)
